Relations of Homo sapiens SNORD16 in Comparative Toxicogenomics Database, through Pathway Commons

SNORD16 is affected by Lactic Acid [PMID 30851411]; bisphenol A [PMID 30903817]; cisplatin [PMID 27392435]; versicolorin A [PMID 32106047].